RRD2 (SGD:S000006073)
GO-CAM causal activity model. Organism: Saccharomyces cerevisiae S288C.

Annotated activities:
- RRD2 acts in response to osmotic stress [mutant phenotype: PMID 10660069]
- RRD2 acts in mitotic spindle organization [mutant phenotype: PMID 11262194]
- RRD2 has peptidyl-prolyl cis-trans isomerase activity [direct assay: PMID 16380387]
- RRD2 has protein phosphatase regulator activity [mutant phenotype: PMID 12952889]
Other statements:
- RRD2 (part of protein phosphatase type 2A complex) [direct assay: PMID 17550305]